Organism: Homo sapiens

Causal relations, from stimulus to outcome:
- NfKb-p65/p50 (complex) increases the expression of CCL2 by transcriptional regulation (indirect).
  Evidence (PMID 20219869; Homo sapiens, skeletal muscle): Once in the nucleus, NF-kB can induce the transcription of iNOS, TNF-alpha, and IL-1, which may then promote further NF-kB activation, as well as elevate the expression of other inflammatory mediators such as CCL2 and IL-6.
- NfKb-p65/p50 (complex) increases the expression of IL1B by transcriptional regulation (indirect).
  Evidence (PMID 20219869; Homo sapiens, skeletal muscle): Once in the nucleus, NF-kB can induce the transcription of iNOS, TNF-alpha, and IL-1, which may then promote further NF-kB activation, as well as elevate the expression of other inflammatory mediators such as CCL2 and IL-6.
- NfKb-p65/p50 (complex) up-regulates the quantity of IL1B by transcriptional regulation.
  Evidence (PMID 8021507; Homo sapiens, U-937 cell): In these studies, we show that NF-kappa B induces transcription from the human pro-IL-1 beta (IL-1 beta) gene.
- NfKb-p65/p50 (complex) increases the expression of IL1RN by transcriptional regulation (indirect).
  Evidence (PMID 20032313; Homo sapiens, neutrophil, monocyte): The interleukin 1 receptor antagonist (IL-1ra) is an important negative regulator of the inflammatory response, whose genetic deficiency has been recently shown to cause a severe autoinflammatory syndrome in humans. In this study we characterized the molecular mechanisms whereby interleukin 10 (IL-10) potentiates IL-1ra transcription in LPS-stimulated monocytes and neutrophils.
- NfKb-p65/p50 (complex) up-regulates CCL2 by transcriptional regulation (indirect).
  Evidence (PMID 20086235; Homo sapiens, macrophage): Both NF-κBs bind to a conserved DNA motif (80) that is found in numerous IL-1–responsive genes, in particular the ones encoding IκBα (81), IL-6 (82), IL-8 (18, 83,84), monocyte chemoattractant protein 1 (MCP1) (28), and cyclooxygenase 2 (COX2)
- AP1 (complex: FOS, JUN) up-regulates IL6 by transcriptional regulation (indirect).
  Evidence (PMID 20086235; Homo sapiens, macrophage): JNK phosphorylates proteins that are part of AP-1, in particular c-Jun and activating transcription factor 2 (ATF-2). With dominant-negative mutants, antisense RNA, inhibitors, and genetic ablation, it has been shown that JNK and c-Jun play a major role in IL-1–induced expression of genes encoding IL-6 and IL-8 and other IL-1–responsive genes
- AP1 (complex) up-regulates the activity of Immune_response (phenotype) (indirect).
  Evidence (PMID 31340499; Homo sapiens): AP-1 Transcription Factors as Regulators of Immune Responses in Cancer
  Evidence (PMID 21561061; Homo sapiens): AP-1 regulates transcription of many genes involved in viralpathogenesis, including pro-inflammatory and antiviral cytokineslike IL-6,33IL-8,34RANTES,35MCP-1,19interferons,9etc., thatare characteristic of an infection. SARS pathology is the result ofan exacerbated pro-inflammatory immune response by cytokinesin the lungs of patients and in infected animal models.
- AP1 (complex) increases the expression of CXCL8 by transcriptional regulation (indirect).
  Evidence (PMID 32446778; Homo sapiens): The up-regulation of the CXCL8 gene expression, could be due to a direct effect of the virus at the cellular level. Indeed, intestinal and lung cells lines infected by SARS-CoV, promptly increase their secretion of CXCL8 [88]. This observation would fit with the notion that the expression of CXCL8 is dependent on the tran-scription factor Activator protein 1 (AP-1), which was shown to bestrongly up-regulated by SARS-CoV
- AP1 (complex) up-regulates the activity of CCL2 by transcriptional regulation.
  Evidence (PMID 21561061; Homo sapiens): 3b Potentiates AP-1-Dependent MCP-1 Promoter Activity
- IFNAR (complex: IFNAR1, IFNAR2) up-regulates the activity of JAK1 by binding.
  Evidence (PMID 15120645; Homo sapiens): Despite signaling through distinct receptor complexes, type I IFNs and IFN-lambda activate similar signaling events and biological activities, consistent with their common ability to mediate an antiviral state in cells (Fig. 6). In both cases, receptor engagement leads via the activation of the Jak kinases Jak1 and Tyk2 to the activation of the IFN-stimulated gene factor 3 (ISGF3) transcription complex, composed of latent transcriptional factors of the Signal Transducers and Activators of Transcription (STAT) family, Stat1 and Stat2, and of the interferon regulatory factor (IRF) IRF9 (ISGF3g or p48).
- IFNAR (complex) increases the expression of CCL2 (indirect).
  Evidence (PMID 32283152; Mus musculus): The rapid replication of SARS-CoV in BALB/c mice induces the delayed release of IFN-α/β, which is accompanied by the influx of many pathogenic inflammatory mononuclear macrophages. The accumulated mononuclear macrophages receive activating signals through the IFN-α/β receptors on their surface and produce more monocyte chemoattractants (such as CCL2, CCL7, and CCL12), resulting in the further accumulation of mononuclear macrophages.
- IFNAR (complex) increases the expression of CCL7 (indirect).
  Evidence (PMID 32283152; Mus musculus): The rapid replication of SARS-CoV in BALB/c mice induces the delayed release of IFN-α/β, which is accompanied by the influx of many pathogenic inflammatory mononuclear macrophages. The accumulated mononuclear macrophages receive activating signals through the IFN-α/β receptors on their surface and produce more monocyte chemoattractants (such as CCL2, CCL7, and CCL12), resulting in the further accumulation of mononuclear macrophages.
- IFNAR (complex) up-regulates Macrophage_activation (phenotype) (indirect).
  Evidence (PMID 32283152; Mus musculus): The rapid replication of SARS-CoV in BALB/c mice induces the delayed release of IFN-α/β, which is accompanied by the influx of many pathogenic inflammatory mononuclear macrophages. The accumulated mononuclear macrophages receive activating signals through the IFN-α/β receptors on their surface and produce more monocyte chemoattractants (such as CCL2, CCL7, and CCL12), resulting in the further accumulation of mononuclear macrophages.
- Immune_response (phenotype) up-regulates ARDS (phenotype) (indirect).
  Evidence (PMID 32446778; Homo sapiens): The presence of SARS-CoV-2 in the lung induces an uncontrolled generalized immune response. Several immune cells (like T-lymphocytes, macrophages and dendritic cells) sustain the impressive secretion of cytokines and chemokines ultimately leading to acute respiratory distress syndrome. These data clearly indicate that, in SARS-CoV in-fection, ARDS is the ultimate result of a cytokine storm.
- IFNA1 up-regulates the activity of IFNAR (complex) by binding.
  Evidence (PMID 11278538; Homo sapiens): Ifn-alpha, ifn-beta, and ifn-omega, induce somewhat different cellular effects but act through a common receptor complex, ifnar, composed of subunits ifnar-1 and ifnar-2.
- IFNA1 stabilizes ISGF3 complex (complex) (indirect).
  Evidence (PMID 22171011; Homo sapiens; 2): IFN-I (IFN-_ and IFN-_) induces the assembly of IFN-stimulated gene factor 3 (ISGF3), a multimeric transcriptional activation complex composed of STAT1, STAT2, and IFN regulatory factor 9.
- IL1B (Interleukin-1 beta) up-regulates Immune_response (phenotype) (indirect).
  Evidence (PMID 32283152; Homo sapiens): High levels of expression of IL-1B, IFN-γ, IP-10, and monocyte chemoattractant protein 1 (MCP-1) have been detected in patients with COVID-19. These inflammatory cytokines may activate the T-helper type 1 (Th1) cell response. Th1 activation is a key event in the activation of specific immunity.
- IL1B increases the expression of IL6 by transcriptional regulation (indirect).
  Evidence (PMID 32446778; Homo sapiens; doi: 10.1016/j.cytogfr.2020.05.003): Interleukin-6 (IL-6) deserves a more extensive discussion in view of its involvement in the coronavirus-induced cytokine storm. The production of this cytokine is increased by IL-1β and tumor necrosis factor (TNF- α)
- IL1B up-regulates the activity of STAT3 (indirect).
  Evidence (PMID 32454942; Homo sapiens, helper T-lymphocyte): IL-1β, an inflammatory cytokine primarily expressed in activated macrophages, monocytes, and microglia, significantly contributes to MS development. IL-1β promotes differentiation of T cells into Th17 cells via the STAT3 pathway and thereby promotes and aggravates the inflammatory environment in the CNS
- IL1B up-regulates the activity of IL1R1 by binding.
  Evidence (PMID 24166242; Homo sapiens, macrophage): Pro-IL-1beta, mIL-1beta and mIL-beta all bind to IL-1RI, which recruits the IL-1 receptor accessory protein (IL-1RAcP) as a co-receptor.
- IL1B up-regulates IL1R1 by binding.
  Evidence (PMID 9625767; Homo sapiens, skin): Il-1 binding to its receptor triggers a cascade of signaling events, including activation of the stress-activated mitogen-activated protein (map) kinases, c-jun nh2-terminal kinase (jnk) and p38 map kinase, as well as transcription factor nuclear factor kappab (nf-kappab).
- IL6R (Interleukin-6 receptor subunit alpha) up-regulates IL6ST by binding.
  Evidence (PMID 23663276; Homo sapiens): In classical il-6 signaling, the cytokine first binds to the membrane-bound il-6 receptor (il-6r;cd126) that is induced to associate with a homodimer of gp130 which then transmits the intracellular signal.
  Evidence (PMID 11238858; Homo sapiens, lymphoma cell): Part of the receptor for interleukin 6. Binds to il6 with low affinity, but does not transduce a signal. Signal activation necessitate an association with il6st. Activation may lead to the regulation of the immune response, acute-phase reactions and hematopoiesis.
- CCL2 (C-C motif chemokine 2) up-regulates Immune_response (phenotype) (indirect).
  Evidence (PMID 32283152; Homo sapiens): High levels of expression of IL-1B, IFN-γ, IP-10, and monocyte chemoattractant protein 1 (MCP-1) have been detected in patients with COVID-19. These inflammatory cytokines may activate the T-helper type 1 (Th1) cell response. Th1 activation is a key event in the activation of specific immunity.
- CCL2 up-regulates ARDS (phenotype) (indirect).
  Evidence (PMID 32446778; Homo sapiens): Taken together, these data clearly indicate that, in SARS-CoV in-fection, ARDS is the ultimate result of a cytokine storm. In this scenario,the release by immune effector cells of large amounts of pro-in-flammatory cytokines (IFNα, IFNγ, IL-1β, IL-6, IL-12, IL-18, IL-33,TNFα, TGFβ) and chemokines (CXCL10, CXCL8, CXCL9, CCL2, CCL3,CCL5) precipitates and sustains the aberrant systemic inflammatoryresponse. The cytokine storm is readily followed by theimmune system "attacking" the body, which in turn will cause ARDSand multiple organ failure, the final result being death, at least in themost severe cases of SARS-CoV-2 infection
- CCL2 up-regulates Macrophage_activation (phenotype) (indirect).
  Evidence (PMID 32283152; Mus musculus): The rapid replication of SARS-CoV in BALB/c mice induces the delayed release of IFN-α/β, which is accompanied by the influx of many pathogenic inflammatory mononuclear macrophages. The accumulated mononuclear macrophages receive activating signals through the IFN-α/β receptors on their surface and produce more monocyte chemoattractants (such as CCL2, CCL7, and CCL12), resulting in the further accumulation of mononuclear macrophages.
- CCL2 up-regulates Inflammation (phenotype) (indirect).
  Evidence (PMID 32446778; Homo sapiens): In this scenario,the release by immune effector cells of large amounts of pro-in-flammatory cytokines (IFNα, IFNγ, IL-1β, IL-6, IL-12, IL-18, IL-33,TNFα, TGFβ) and chemokines (CXCL10, CXCL8, CXCL9, CCL2, CCL3,CCL5) precipitates and sustains the aberrant systemic inflammatory response.
- IL1RN (Interleukin-1 receptor antagonist protein) down-regulates the activity of IL1R1 by binding.
  Evidence (PMID 2876877; Homo sapiens): Homozygous truncating mutations result in lack of secreted interleukin-1–receptor antagonist protein, which inhibits the proinflammatory cytokines interleukin-1α and interleukin-1β
- IL12A (Interleukin-12 subunit alpha) increases the expression of IFNG by transcriptional regulation (indirect).
  Evidence (PMID 10653850; Homo sapiens): IL-18, originally described as IFN-γ-inducing factor, is secreted from activated macrophages and Kupffer cells (1–3). The major activity associated with this cytokine is induction of IFN-γ production from CD4+ Th1 cells, T cells, B cells and NK cells, especially in collaboration with IL-12
- IL12A up-regulates T_cell_activation (phenotype) (indirect).
  Evidence (PMID 10653850; Homo sapiens): IL-12 Synergizes With IL-18 or IL-1beta for IFN-gamma Production From Human T Cells. IL-12 and IL-18 acted in a synergistic manner for the development of T cells into IFN-γ-producing cells without their TCR. Here we show that IL-12 and IL-1beta synergistically induce T cells to proliferate and produce IFN-gamma without their TCR engagement. IL-12 stimulation induced an increase in the proportion of T cells positive for IL-18R engagement.
- IL6ST (Interleukin-6 receptor subunit beta) up-regulates JAK1 by binding.
  Evidence (PMID 24710148; Homo sapiens): The binding of lif to the lifr induces its heterodimerization with gp130. The formation of this complex results in the activation of the receptor-associated janus kinases (jaks), in the phosphorylation of receptor docking sites, and finally in the recruitment of src homology-2 (sh2) domain containing proteins such as stat3 (signal transducer and activator of transcription 3).
- IL6ST up-regulates JAK1.
  Evidence (PMID 23663276; Homo sapiens, muscle, skeletal muscle): Il-6 family members typically signal through the common gp130 receptor, with the janus kinase/signal transducer and activator of transcription (jak/stat) pathway being the major intracellular mediator of their effects.
- IL6ST up-regulates the activity of IL6ST by phosphorylation at Ser661 (NVPDPSKsHIAQWSP), Ser659 (WPNVPDPsKSHIAQW).
  Evidence (PMID 8511589; in vitro): The biological functions of interleukin-6 (IL-6) are mediated through a signal-transducing component of the IL-6 receptor, gp130, which is associated with the ligand-occupied IL-6 receptor (IL-6R) protein. Binding of IL-6 to IL-6R induced disulfide-linked homodimerization of gp130. Tyrosine kinase activity was associated with dimerized but not monomeric gp130 protein. Substitution of serine for proline residues 656 and 658 in the cytoplasmic motif abolished tyrosine kinase activation and cellular responses but not homodimerization of gp130.
- IL6ST up-regulates T_cell_activation (phenotype) (indirect).
  Evidence (PMID 32234467; Homo sapiens): Interleukin-6 (IL-6) is an important member of the cytokine network and plays a central role in acute inflammation. IL-6 binds to its receptor IL-6R to form a complex, and then binds to the membrane protein gp130 to initiate intracellular signal transduction. IL-6 is the terminal helper factor of cytotoxic T lymphocyte (CTL), which can induce CTL activity and make immature thymocytes develop into CTL. In addition, IL-6 is a pro-inflammatory regulator of T cells.
- STAT3 (Signal transducer and activator of transcription 3) increases the expression of STAT1 by transcriptional regulation.
  Evidence (PMID 22693070; Homo sapiens, breast cancer cell line): In summary, we report in this study that STAT1 expression is upregulated by nuclear EGFR, EGFRvIII and HER2, and that STAT3 synergizes with the three receptors to further enhance STAT1 expression. These novel findings establish a novel link between the mitogenic ErbB signaling pathway and the inflammatory pathway mediated by STAT1. The oncogenic transcription factor STAT3 binds to the STAT1 promoter and synergizes with nuclear EGFR to significantly enhance STAT1 gene expression.
- STAT3 increases the expression of IL1RN by transcriptional regulation (indirect).
  Evidence (PMID 20032313; Homo sapiens, neutrophil, monocyte): The interleukin 1 receptor antagonist (IL-1ra) is an important negative regulator of the inflammatory response, whose genetic deficiency has been recently shown to cause a severe autoinflammatory syndrome in humans. In this study we characterized the molecular mechanisms whereby interleukin 10 (IL-10) potentiates IL-1ra transcription in LPS-stimulated monocytes and neutrophils. our findings uncover a novel mechanism whereby IL-10-activated STAT3 modulates IL-1ra transcription in LPS-treated phagocytes by making IL-1ra promoter accessible to readily available nuclear NF-kappaB.
- STAT3 up-regulates IL10 by transcriptional regulation (indirect).
  Evidence (PMID 28713870; Homo sapiens): These data argue that, in TH2 cells, STAT3 is required for T cell IL-10 production, which in turn reinforces its own expression
  Evidence (PMID 22378047; Homo sapiens): IL-10 activates STAT3-mediated expression of genes (Il10, Tgfb1, Mrc1) associated with an M2-like phenotype
- STAT3 up-regulates T_cell_activation (phenotype) (indirect).
  Evidence (PMID 32454942; Homo sapiens): IL-1β, an inflammatory cytokine primarily expressed in activated macrophages, monocytes, and microglia, significantly contributes to MS development. IL-1β promotes differentiation of T cells into Th17 cells via the STAT3 pathway and thereby promotes and aggravates the inflammatory environment in the CNS
- CCL7 (C-C motif chemokine 7) up-regulates Macrophage_activation (phenotype) (indirect).
  Evidence (PMID 32283152; Mus musculus): The rapid replication of SARS-CoV in BALB/c mice induces the delayed release of IFN-α/β, which is accompanied by the influx of many pathogenic inflammatory mononuclear macrophages. The accumulated mononuclear macrophages receive activating signals through the IFN-α/β receptors on their surface and produce more monocyte chemoattractants (such as CCL2, CCL7, and CCL12), resulting in the further accumulation of mononuclear macrophages.
- IL10RA (Interleukin-10 receptor subunit alpha) up-regulates the activity of JAK1 by binding.
  Evidence (PMID 10347215; Homo sapiens, macrophage, B-lymphocyte): Specifically, il-10 effects the activation of jak1 (associated with the il-10 receptor alpha Chain) and tyk2 (associated with the il-10 receptor beta Chain) and induces the activation of stat1, stat3, and, in some cells, stat5.
- IL10RA up-regulates the activity of JAK1.
  Evidence (PMID 26260587; Homo sapiens, macrophage): IL10R2 recruits cytoplasmic protein Jak1 followed by phosphorylation of tyrosine at position 705 in the STAT3 (705Y-STAT3) molecule. Phosphorylated STAT3 forms a homodimer, which is then translocated to the nucleus to facilitate transcriptional regulation of target genes.
- ISGF3 complex (complex: STAT1, STAT2, IRF9) increases the expression of EIF2AK2 by transcriptional regulation (indirect).
  Evidence (PMID 27712625; Homo sapiens): The activated kinases then phosphorylate the signal transducers and transcription factors STAT1 and STAT2, which form a complex with IRF9 (ISGF3) that enters the nucleus to transactivate promoters of an antiviral gene expression program. Genes that are specifically upregulated by IFNs are collectively called ISGs (IFN-stimulated genes). The kinase PKR is an ISG product acting as a signaling PRR on one hand (see earlier), but its main function in antiviral defense is the inhibition of protein synthesis.PKR has a broad antiviral spectrum.
- IFNGR2/INFGR1 (complex: IFNGR1, IFNGR2) up-regulates the activity of STAT1 by binding.
  Evidence (PMID 23898330; Homo sapiens): In the classical model of IFNgamma signaling, dimeric IFNgamma cross-links the IFNGR1 receptor subunit that results in allosteric changes in receptor cytoplasmic domain. This results in movement of JAK2 from receptor subunit IFNGR2 to IFNGR1. The JAKs autophosphorylate and then phosphorylate IFNGR1 cytoplasmic domain. This results in binding, phosphorylation, and dimer formation of STAT1_. The dimeric STAT1_ dissociates from receptor and undergoes nuclear translocation via an intrinsic NLS for specific gene activation
- Inflammation (phenotype) up-regulates ARDS (phenotype) (indirect).
  Evidence (PMID 32446778; Homo sapiens): The presence of SARS-CoV-2 in the lung induces an uncontrolled generalized immune response. Several immune cells (like T-lymphocytes, macrophages and dendritic cells) sustain the impressive secretion of cytokines and chemokines ultimately leading to acute respiratory distress syndrome. These data clearly indicate that, in SARS-CoV in-fection, ARDS is the ultimate result of a cytokine storm.
- Macrophage_activation (phenotype) up-regulates ARDS (phenotype) (indirect).
  Evidence (PMID 32446778; Homo sapiens): The presence of SARS-CoV-2 in the lung induces an uncontrolled generalized immune response. Several immune cells (like T-lymphocytes, macrophages and dendritic cells) sustain the impressive secretion of cytokines and chemokines ultimately leading to acute respiratory distress syndrome. These data clearly indicate that, in SARS-CoV in-fection, ARDS is the ultimate result of a cytokine storm.
- Macrophage_activation (phenotype) up-regulates the quantity of CCL7 (indirect).
  Evidence (PMID 32283152; Mus musculus): The rapid replication of SARS-CoV in BALB/c mice induces the delayed release of IFN-α/β, which is accompanied by the influx of many pathogenic inflammatory mononuclear macrophages. The accumulated mononuclear macrophages receive activating signals through the IFN-α/β receptors on their surface and produce more monocyte chemoattractants (such as CCL2, CCL7, and CCL12), resulting in the further accumulation of mononuclear macrophages.
- Macrophage_activation (phenotype) up-regulates the quantity of CCL2 (indirect).
  Evidence (PMID 32283152; Mus musculus): The rapid replication of SARS-CoV in BALB/c mice induces the delayed release of IFN-α/β, which is accompanied by the influx of many pathogenic inflammatory mononuclear macrophages. The accumulated mononuclear macrophages receive activating signals through the IFN-α/β receptors on their surface and produce more monocyte chemoattractants (such as CCL2, CCL7, and CCL12), resulting in the further accumulation of mononuclear macrophages.
- Macrophage_activation (phenotype) up-regulates the quantity of IL18 (indirect).
  Evidence (PMID 10653850; Homo sapiens, macrophage): IL-18, originally described as IFN-γ-inducing factor, is secreted from activated macrophages and Kupffer cells (1–3). The major activity associated with this cytokine is induction of IFN-γ production from CD4+ Th1 cells, T cells, B cells and NK cells, especially in collaboration with IL-12. IL-12 and IL-18 acted in a synergistic manner for the development of T cells into IFN-γ-producing cells without their TCR engagement.
- IFNG (Interferon gamma) up-regulates the activity of IL6 by transcriptional regulation (indirect).
  Evidence (PMID 9198002; Homo sapiens, keratinocyte cell line): IFN-gamma (10-50 ng/ml) induced IL-6 and IL-8 production dose dependently.
- IFNG down-regulates the activity of NfKb-p65/p50 (complex) (indirect).
  Evidence (PMID 23667107; Mus musculus): Early inhibition of IL-1β expression by IFN-γ is mediated by impaired binding of NF-κB to the IL-1β promoter but is independent of nitric oxide.
- IFNG up-regulates Immune_response (phenotype) (indirect).
  Evidence (PMID 32283152; Homo sapiens): High levels of expression of IL-1B, IFN-γ, IP-10, and monocyte chemoattractant protein 1 (MCP-1) have been detected in patients with COVID-19. These inflammatory cytokines may activate the T-helper type 1 (Th1) cell response. Th1 activation is a key event in the activation of specific immunity.
- IFNG up-regulates ARDS (phenotype) (indirect).
  Evidence (PMID 32446778; Homo sapiens): Taken together, these data clearly indicate that, in SARS-CoV in-fection, ARDS is the ultimate result of a cytokine storm. In this scenario,the release by immune effector cells of large amounts of pro-in-flammatory cytokines (IFNα, IFNγ, IL-1β, IL-6, IL-12, IL-18, IL-33,TNFα, TGFβ) and chemokines (CXCL10, CXCL8, CXCL9, CCL2, CCL3,CCL5) precipitates and sustains the aberrant systemic inflammatoryresponse. The cytokine storm is readily followed by theimmune system "attacking" the body, which in turn will cause ARDSand multiple organ failure, the final result being death, at least in themost severe cases of SARS-CoV-2 infection
- IFNG up-regulates the activity of IFNGR2/INFGR1 (complex) by binding.
  Evidence (PMID 23898330; Homo sapiens, macrophage): In the classical model of IFNgamma signaling, dimeric IFNgamma cross-links the IFNGR1 receptor subunit that results in allosteric changes in receptor cytoplasmic domain. This results in movement of JAK2 from receptor subunit IFNGR2 to IFNGR1. The JAKs autophosphorylate and then phosphorylate IFNGR1 cytoplasmic domain. This results in binding, phosphorylation, and dimer formation of STAT1_. The dimeric STAT1_ dissociates from receptor and undergoes nuclear translocation via an intrinsic NLS for specific gene activation
- IFNG up-regulates Inflammation (phenotype) (indirect).
  Evidence (PMID 18231581; Homo sapiens): Induction and over-production of proinflammatory cytokines and chemokines, such as IL-6, IL-8, TNF-a and INF-c, were considered to be main mediators in the pathogenesis of SARS
- IL1R1 (Interleukin-1 receptor type 1) up-regulates the activity of NfKb-p65/p50 (complex) (indirect).
  Evidence (PMID 9625767; Homo sapiens): Il-1 binding to its receptor triggers a cascade of signaling events, including activation of the stress-activated mitogen-activated protein (map) kinases, c-jun nh2-terminal kinase (jnk) and p38 map kinase, as well as transcription factor nuclear factor kappab (nf-kappab)
- IL1R1 up-regulates Inflammation (phenotype) (indirect).
  Evidence (PMID 21304099; Homo sapiens): The Il-1 family of ligands and receptors is primarily associated with acute and chronic inflammation.
- IL10 (Interleukin-10) increases the expression of IL1RN by transcriptional regulation (indirect).
  Evidence (PMID 20032313; Homo sapiens): The interleukin 1 receptor antagonist (IL-1ra) is an important negative regulator of the inflammatory response, whose genetic deficiency has been recently shown to cause a severe autoinflammatory syndrome in humans. In this study we characterized the molecular mechanisms whereby interleukin 10 (IL-10) potentiates IL-1ra transcription in LPS-stimulated monocytes and neutrophils.
- IL10 up-regulates IL10RA by binding.
  Evidence (PMID 10347215; Homo sapiens, macrophage, B-lymphocyte): Functionally active il-10 receptors are composed of two distinct subunits. The il-10 receptor ? Chain is a 110-kda polypeptide that plays the dominant role in mediating high affinity ligand binding and signal transduction. The il-10 receptor ? Subunit (also known as crf2_4) is predicted to be a 40-kda polypeptide that is largely required only for signaling
- IL10 up-regulates the activity of IL10RA by binding.
  Evidence (PMID 26260587; Homo sapiens, macrophage): IL10 is a classic anti-inflammatory cytokine and its molecular signalling pathway has been well characterized in macrophages and T lymphocytes. Secreted IL10 cytokine binds to the IL10 receptor 1 (IL10R1) on membrane surfaces, and IL10R1 dimerizes with IL10R2 to exert its downstream effects.
- IL18 (Interleukin-18) increases the expression of IFNG by transcriptional regulation (indirect).
  Evidence (PMID 10653850; Homo sapiens): IL-18, originally described as IFN-γ-inducing factor, is secreted from activated macrophages and Kupffer cells (1–3). The major activity associated with this cytokine is induction of IFN-γ production from CD4+ Th1 cells, T cells, B cells and NK cells, especially in collaboration with IL-12. IL-12 and IL-18 acted in a synergistic manner for the development of T cells into IFN-γ-producing cells without their TCR engagement.
- IL18 up-regulates T_cell_activation (phenotype) (indirect).
  Evidence (PMID 10653850; Homo sapiens): IL-12 Synergizes With IL-18 or IL-1beta for IFN-gamma Production From Human T Cells. IL-12 and IL-18 acted in a synergistic manner for the development of T cells into IFN-γ-producing cells without their TCR. Here we show that IL-12 and IL-1beta synergistically induce T cells to proliferate and produce IFN-gamma without their TCR engagement. IL-12 stimulation induced an increase in the proportion of T cells positive for IL-18R engagement.
- T_cell_activation (phenotype) up-regulates ARDS (phenotype) (indirect).
  Evidence (PMID 32446778; Homo sapiens): The presence of SARS-CoV-2 in the lung induces an uncontrolled generalized immune response. Several immune cells (like T-lymphocytes, macrophages and dendritic cells) sustain the impressive secretion of cytokines and chemokines ultimately leading to acute respiratory distress syndrome. These data clearly indicate that, in SARS-CoV in-fection, ARDS is the ultimate result of a cytokine storm.
- T_cell_activation (phenotype) up-regulates the quantity of IFNG (indirect).
  Evidence (PMID 32454942; Homo sapiens, helper T-lymphocyte): interferon gamma- (IFNγ-) and interleukin-17- (IL-17-) secreting CD4+ T cells are believed to be the pathogenic initiators of MS [22], and in MS patients, the increased production of either IFNγ or IL-17 is associated with pathology
  Evidence (PMID 10653850; Homo sapiens): IL-12 Synergizes With IL-18 or IL-1beta for IFN-gamma Production From Human T Cells. IL-12 and IL-18 acted in a synergistic manner for the development of T cells into IFN-γ-producing cells without their TCR. Here we show that IL-12 and IL-1beta synergistically induce T cells to proliferate and produce IFN-gamma without their TCR engagement. IL-12 stimulation induced an increase in the proportion of T cells positive for IL-18R engagement.

Genes: 3a, 3b, 6, CCL2, CCL7, CXCL10, CXCL8, EIF2AK2, FOS, IFNA1, IFNAR1, IFNAR2, IFNB1, IFNG, IFNGR1, IFNGR2, IL10, IL10RA, IL12A, IL18, IL1B, IL1R1, IL1RN, IL6, IL6R, IL6ST, IRF7, IRF9, JAK1, JUN, N, NFKB1, RELA, S, STAT1, STAT2, STAT3, TLR2, TNF, rep

Pathway: SARS-CoV CYTOKINE STORM (part 2 of 2)
SIGNOR pathway: SIGNOR-SCCSView